A drug

Properties
* Formula: C36H47N5O4. H2O
* Exact mass: 631.3734
* Mol weight: 631.80

Efficacy
* Antiviral, HIV protease inhibitor

Targets
* HIV protease

Metabolism
* Enzyme: CYP3A4

Interactions
* CYP inhibition: CYP3A4

Class
* Antiviral
* DG03107  Anti-HIV agent
* DG01647  HIV protease inhibitor
* Metabolizing enzyme substrate
* DG01633  CYP3A/CYP3A4 substrate
* DG02913  CYP3A4 substrate
* Metabolizing enzyme inhibitor
* DG02852  CYP3A/CYP3A4 inhibitor
* DG01522  CYP3A4 inhibitor

The drug described above: Indinavir (USAN)
KEGG drug D03833
Also called: Indinavir hydrate

Classification
* Anatomical Therapeutic Chemical (ATC) classification > J ANTIINFECTIVES FOR SYSTEMIC USE > J05 ANTIVIRALS FOR SYSTEMIC USE > J05A DIRECT ACTING ANTIVIRALS > J05AE Protease inhibitors > J05AE02 Indinavir
* Drug groups > Antiviral > DG03107  Anti-HIV agent > DG01647  HIV protease inhibitor > DG00654  Indinavir
* Drug groups > Metabolizing enzyme substrate > DG01633  CYP3A/CYP3A4 substrate > DG02913  CYP3A4 substrate > DG00654  Indinavir
* Drug groups > Metabolizing enzyme inhibitor > DG02852  CYP3A/CYP3A4 inhibitor > DG01522  CYP3A4 inhibitor > DG00654  Indinavir
* Antimicrobials > Antivirals > Polyprotein cleavage inhibitor > HIV protease inhibitor
* Drug metabolizing enzymes and transporters [br08309.html] > Drug metabolizing enzymes

Comment
* ATC code: J05AE02
* Chemical structure group: DG00654

Cross-references
* CAS: 180683-37-8
* PubChem: 17397919
* LigandBox: D03833
